Caption: Metabolic pathways for methionine and arginine catabolism and subsequent polyamine biosynthesis in hypervirulent F. tularensis A.I strains. Full-length metabolic enzymes in the F. tularensis A.I clade include S-adenosylmethionine synthetase (MetK), S-adenosylmethionine decarboxylase (SpeH), arginine decarboxylase (SpeA), agmatine deiminase (AguA), N-carbamoylputrescine amidase (AguB), and spermidine synthase (SpeE).
Paper: Arginine Catabolism and Polyamine Biosynthesis Pathway Disparities Within Francisella tularensis Subpopulations. Yinshi Yue, et al. Front Microbiol. 2022;13:890856. PMC9251427, F2
Pathway figure: Arginine Catabolism and Polyamine Biosynthesis Pathway Disparities Within Francisella tularensis Subpopulations
